A KEGG ortholog group

[Pathways]
* Homologous recombination (map03440)
* Non-homologous end-joining (map03450)

[Functional classification]
* KEGG Orthology (KO) > Brite Hierarchies > Protein families: genetic information processing > DNA repair and recombination proteins
* DNA repair and recombination proteins > Eukaryotic type > DSBR (double strand breaks repair) > HR (homologous recombination) > MRN(MRX) complex
* DNA repair and recombination proteins > Eukaryotic type > DSBR (double strand breaks repair) > NHEJ (non-homologous end-joining) > MRX complex

This ortholog is DNA repair protein XRS2.
KEGG ortholog K10868
Symbol: XRS2

[Genes in model organisms]
* Saccharomyces cerevisiae (budding yeast): XRS2

[References]
* Ghodke I and Muniyappa K. Processing of DNA double-stranded breaks and intermediates of recombination and repair by Saccharomyces cerevisiae Mre11 and its stimulation by Rad50, Xrs2, and Sae2 proteins. J Biol Chem 288:11273-86 (2013) doi:10.1074/jbc.M112.439315
